Mechanisms involved in the enhanced anti-cancer effect of the combination of GCM and ABT-737
Glycycoumarin Sensitizes Liver Cancer Cells to ABT-737 by Targeting De Novo Lipogenesis and TOPK-Survivin Axis. Enxiang Zhang, et al. Nutrients. 2018 Mar;10(3):353. PMC5872771, F7

Potential mechanisms involved in the enhanced anti-cancer effect of the combination of GCM and ABT-737. ABT-737 induces apoptosis by targeting anti-apoptotic Bcl-2 family proteins, leading to disruption of the mitochondrial membrane potential, activating caspase, and inducing apoptosis. In the meantime, ABT-737 activates TOPK, resulting in up-regulating survivin, which confers the cancer cells resistant to ABT-737. GCM potentiates the cancer cells to ABT-737 by suppressing TOPK/survivin axis and inhibiting de novo lipogenesis through activating AMPK pathway.
